heme arginate
Mus musculus, Comparative Toxicogenomics Database, MeSH C048849

Interactions in context:
- heme arginate inhibits the reaction [Amitrole results in increased activity of CYP2A5 protein] (PMID 7543189)
- heme arginate inhibits the reaction [Thioacetamide results in increased activity of CYP2A5 protein] (PMID 7543189)
- heme arginate inhibits the reaction [[Griseofulvin results in decreased activity of FECH protein] which results in decreased uptake of Iron] (PMID 15078340)
